BioModels BIOMD0000000807: Fassoni2019 - Oncogenesis encompassing mutations and genetic instability

Publication: PMID 29947770
Annotated as: NCIT:C19320, NCIT:C18121, NCIT:C45576, NCIT:C16870, NCIT:C17938

This model describes the multistep process that transform a normal cell and its descendants into a malignant tumour by considering three populations: normal, premalignant and cancer cells. Created by COPASI 4.24(Build 197) Abstract: Tumorigenesis has been described as a multistep process, where each step is associated with a genetic alteration, in the direction to progressively transform a normal cell and its descendants into a malignant tumour. Into this work, we propose a mathematical model for cancer onset and development, considering three populations: normal, premalignant and cancer cells. The model takes into account three hallmarks of cancer: self-sufficiency on growth signals, insensibility to anti-growth signals and evading apoptosis. By using a nonlinear expression to describe the mutation from premalignant to cancer cells, the model includes genetic instability as an enabling characteristic of tumour progression. Mathematical analysis was performed in detail. Results indicate that apoptosis and tissue repair system are the first barriers against tumour progression. One of these mechanisms must be corrupted for cancer to develop from a single mutant cell. The results also show that the presence of aggressive cancer cells opens way to survival of less adapted premalignant cells. Numerical simulations were performed with parameter values based on experimental data of breast cancer, and the necessary time taken for cancer to reach a detectable size from a single mutant cell was estimated with respect to some parameters. We find that the rates of apoptosis and mutations have a large influence on the pace of tumour progression and on the time it takes to become clinically detectable.

Compartments: compartment (size 1) NCIT:C13413

Species
- normalized normal cell n: symbol normalized_normal_cell_n; initial 1; NCIT:C115935; NCIT:C12508
- normalized pre-cancer cell g: symbol normalized_pre_cancer_cell_g; initial 1e-08; NCIT:C12959; NCIT:C25629
- normalized cancer cell a: symbol normalized_cancer_cell_a; initial 0; NCIT:C12959

Reactions
1. normal cell growth: (nothing) => normalized normal cell n
   rate = compartment * function_for_normal_cell_growth_1(K, r_N)
2. normal cell death: normalized normal cell n => (nothing)
   rate = compartment * mu_N * normalized_normal_cell_n
3. normal cell damage;A: normalized normal cell n => (nothing)
   modifier: normalized cancer cell a (raises the rate)
   rate = compartment * function_for_normal_cell_damage_A_1(K, beta_1, normalized_cancer_cell_a, normalized_normal_cell_n)
4. normal cell damage;G: normalized normal cell n => (nothing)
   modifier: normalized pre-cancer cell g
   rate = compartment * function_for_normal_cell_damage_G_1(beta_4, normalized_normal_cell_n, normalized_pre_cancer_cell_g)
5. pre-cancer cell logistic growth: (nothing) => normalized pre-cancer cell g
   rate = compartment * function_for_pre_cancer_cell_logistic_growth_1(normalized_pre_cancer_cell_g, r_G)
   GO:0040007
6. pre-cancer cell natural death: normalized pre-cancer cell g => (nothing)
   rate = compartment * mu_G * normalized_pre_cancer_cell_g
7. pre-cancer cell death;tissue repair system: normalized pre-cancer cell g => (nothing)
   modifier: normalized normal cell n (raises the rate)
   rate = compartment * function_for_pre_cancer_cell_death_tissue_repair_system_1(K, beta_2, normalized_normal_cell_n, normalized_pre_cancer_cell_g)
8. pre-cancer cell death;apoptosis: normalized pre-cancer cell g => (nothing)
   rate = compartment * xi_G * normalized_pre_cancer_cell_g
9. negative effect on G;A: normalized pre-cancer cell g => (nothing)
   modifier: normalized cancer cell a
   rate = compartment * function_for_negative_effect_on_G_A_1(beta_5, normalized_cancer_cell_a, normalized_pre_cancer_cell_g)
10. negative effect on A;G: normalized cancer cell a => (nothing)
   modifier: normalized pre-cancer cell g
   rate = compartment * function_for_negative_effect_on_A_G_1(beta_6, normalized_cancer_cell_a, normalized_pre_cancer_cell_g)
11. cancer cell natural death: normalized cancer cell a => (nothing)
   rate = compartment * mu_A * normalized_cancer_cell_a
12. cancer cell logistic growth: (nothing) => normalized cancer cell a
   rate = compartment * function_for_cancer_cell_logistic_growth_1(K, K_A, normalized_cancer_cell_a, r_A)
   GO:0040007
13. cancer cell death;tissue repair system: normalized cancer cell a => (nothing)
   modifier: normalized normal cell n (raises the rate)
   rate = compartment * function_for_cancer_cell_death_tissue_repair_system_1(K, beta_3, normalized_cancer_cell_a, normalized_normal_cell_n)
14. cancer cell death;apoptosis: normalized cancer cell a => (nothing)
   rate = compartment * xi_A * normalized_cancer_cell_a
15. transition to cancer cell: normalized pre-cancer cell g => normalized cancer cell a
   rate = compartment * function_for_transition_to_cancer_cell_1(K, delta, normalized_pre_cancer_cell_g, xi)

Rules and equations
- N0 = r_N / mu_N - 1
- g0 = G0 / K
- a = normalized_cancer_cell_a * 10
- A = normalized_cancer_cell_a * K
- G = normalized_pre_cancer_cell_g * K
- n0 = N0 / K
- a0 = A0 / K
- N = normalized_normal_cell_n * K

Functions
- function_for_normal_cell_growth_1(K, r_N) = r_N / K
- function_for_cancer_cell_death_tissue_repair_system_1(K, beta_3, normalized_cancer_cell_a, normalized_normal_cell_n) = beta_3 * K * normalized_normal_cell_n * normalized_cancer_cell_a
- function_for_negative_effect_on_G_A_1(beta_5, normalized_cancer_cell_a, normalized_pre_cancer_cell_g) = beta_5 * normalized_cancer_cell_a * normalized_pre_cancer_cell_g
- function_for_transition_to_cancer_cell_1(K, delta, normalized_pre_cancer_cell_g, xi) = delta * normalized_pre_cancer_cell_g^2 / (xi / K + normalized_pre_cancer_cell_g)
- function_for_normal_cell_damage_A_1(K, beta_1, normalized_cancer_cell_a, normalized_normal_cell_n) = beta_1 * K * normalized_normal_cell_n * normalized_cancer_cell_a
- function_for_negative_effect_on_A_G_1(beta_6, normalized_cancer_cell_a, normalized_pre_cancer_cell_g) = beta_6 * normalized_cancer_cell_a * normalized_pre_cancer_cell_g
- function_for_normal_cell_damage_G_1(beta_4, normalized_normal_cell_n, normalized_pre_cancer_cell_g) = beta_4 * normalized_normal_cell_n * normalized_pre_cancer_cell_g
- function_for_pre_cancer_cell_logistic_growth_1(normalized_pre_cancer_cell_g, r_G) = r_G * normalized_pre_cancer_cell_g
- function_for_pre_cancer_cell_death_tissue_repair_system_1(K, beta_2, normalized_normal_cell_n, normalized_pre_cancer_cell_g) = beta_2 * K * normalized_normal_cell_n * normalized_pre_cancer_cell_g
- function_for_cancer_cell_logistic_growth_1(K, K_A, normalized_cancer_cell_a, r_A) = r_A * normalized_cancer_cell_a * (1 - normalized_cancer_cell_a / (K_A / K))

Parameters
r_N = 1e+06 1/ms; mu_N = 0.01 1/ms; beta_1 = 3.5e-10 1/ms; beta_4 = 0 1/ms; r_G = 0.05 1/ms; mu_G = 0.01 1/ms; xi_G = 0.01 1/ms; beta_2 = 3.5e-10 1/ms; beta_5 = 0 1/ms; delta = 1e-05 1/ms; xi = 1000 1; r_A = 0.05 1/ms
K_A = 1e+07 1; mu_A = 0.01 1/ms; xi_A = 0.006 1/ms; beta_3 = 3.5e-10 1/ms; beta_6 = 0 1/ms; K = 1e+08; G0 = 1; A0 = 0

Initial assignments
- normalized_normal_cell_n = n0
- normalized_pre_cancer_cell_g = g0
- normalized_cancer_cell_a = a0